Organism: Mus musculus
Source: miRTarBase
Content: experimentally tested microRNA to target interactions; genes are those of the organism named

Weak evidence from HITS-CLIP聽, PMID 24038734 (3):
Ankle1 Hmox1 Vav3

microRNA: hsa-miR-5088-3p
